(-)-thujan-3-ol (cpd24154) in ModelSEED biochemistry

formula C10H18O, charge 0, mass 154.0; SMILES CC(C)[C@]12C[C@H](O)[C@H](C)[C@@H]1C2; InChIKey DZVXRFMREAADPP-KATARQTJSA-N

Synonyms: L-3-neoisothujanol; L-3-thujanol

MetaCyc CPD-14065

Formed in:
- NADPH + Decanal => NADP + 3 H+ + (-)-thujan-3-ol (rxn36006, EC 1.1.1.71)
- NADH + Decanal => NAD + 3 H+ + (-)-thujan-3-ol (rxn36007, EC 1.1.1.71)
Consumed in:
- NAD + (-)-thujan-3-ol <=> NADH + H+ + (-)-thujan-3-one (rxn23345, EC 1.1.1.-)
- NADP + (-)-thujan-3-ol <=> NADPH + H+ + 4-isopropylcyclohexenecarbaldehyde (rxn35872, EC 1.1.1.71)
- NAD + (-)-thujan-3-ol <=> NADH + H+ + 4-isopropylcyclohexenecarbaldehyde (rxn35873, EC 1.1.1.71)
- NADP + H+ + (-)-thujan-3-ol <=> NADPH + (R)-(+)-Citronellal (rxn35937, EC 1.1.1.71)
- NAD + H+ + (-)-thujan-3-ol <=> NADH + (R)-(+)-Citronellal (rxn35938, EC 1.1.1.71)
- NADP + H+ + (-)-thujan-3-ol <=> NADPH + (S)-(-)-Citronellal (rxn36004, EC 1.1.1.71)
- NAD + H+ + (-)-thujan-3-ol <=> NADH + (S)-(-)-Citronellal (rxn36005, EC 1.1.1.71)
- NADP + (-)-thujan-3-ol <=> NADPH + H+ + Geranial (rxn36008, EC 1.1.1.71)
- NAD + (-)-thujan-3-ol <=> NADH + H+ + Geranial (rxn36009, EC 1.1.1.71)